Reaction: NADPH + O2 + 5-Epiaristolochene <-> H+ + H2O + NADP+ + 2-beta-Hydroxy-5-epiaristolochene (SABIO-RK)

Hyoscyamus muticus: premnaspirodiene oxygenase (EC 1.14.14.151), CYP71D55 (A6YIH8). Source: Functional characterization of premnaspirodiene oxygenase, a cytochrome P450 catalyzing regio- and stereo-specific hydroxylations of diverse sesquiterpene substrates (PMID 17715131).
  O2 + 5-Epiaristolochene + NADPH => H2O + H+ + 2-beta-Hydroxy-5-epiaristolochene + NADP+; rate law Michaelis-Menten; recombinant; 30 °C; kcat/Km(5-Epiaristolochene) 6e+04 M^-1 s^-1, kcat 0.2 ± 0.01 s^-1, concentration(NADPH) 0.0024 M, concentration(unknown compound) 9e-08 M, concentration(5-Epiaristolochene) 3e-06 to 6e-05 M, Km(5-Epiaristolochene) 3.3e-06 ± 3e-07 M
  NADPH + O2 + 5-Epiaristolochene => H2O + NADP+ + 2-beta-Hydroxy-5-epiaristolochene + H+
  5-Epiaristolochene + NADPH + O2 => 2-beta-Hydroxy-5-epiaristolochene + H+ + H2O + NADP+
  5-Epiaristolochene + O2 + NADPH => H+ + H2O + NADP+ + 2-beta-Hydroxy-5-epiaristolochene